Bifenazate: biotransformation pathway (enviPath, EAWAG-SOIL)

Under aerobic conditions, bifenazate was rapidly degraded in soil, with an aerobic half-life of around 1 day. Mineralisation to CO2 was observed in relatively small extent. Two major metabolites were formed in all soils: D3598 and D1989. D1989 degraded quite fast further with a half-life between 10 and 30 days. D3598 degraded even faster with a half-life between 1 and 20 days. Two other metabolites IBMHC and DDC were observed. IBHMC degraded with a half-life around 20 days, while DDC degraded with a half-life between 20 and 50 days. Note: the exact pathway has not been established therefore part of it remains still unclear